Reaction: 14-methyl-hexa-decanoyl-ACP (MNXM1091620) + NADP(+) (MNXM5) = 14-methyl-trans-hexa-dec-2-enoyl-ACP (MNXM1091622) + NADPH (MNXM738702)
Not balanced or not checked.
Compounds:
- 14-methyl-hexa-decanoyl-ACP (MNXM1091620; biggM:14mhdACP)
- NADP(+) (MNXM5; chebi:58349), C21H25N7O17P3, charge -3, SMILES NC(=O)C1=CC=C[N+]([C@@H]2O[C@H](COP(=O)([O-])OP(=O)([O-])OC[C@H]3O[C@@H](N4C=NC5=C4N=CN=C5N)[C@H](OP(=O)([O-])[O-])[C@@H]3O)[C@@H](O)[C@H]2O)=C1
- 14-methyl-trans-hexa-dec-2-enoyl-ACP (MNXM1091622; biggM:14mthdeACP)
- NADPH (MNXM738702; chebi:57783), C21H26N7O17P3, charge -4, SMILES NC(=O)C1=CN([C@@H]2O[C@H](COP(=O)([O-])OP(=O)([O-])OC[C@H]3O[C@@H](N4C=NC5=C4N=CN=C5N)[C@H](OP(=O)([O-])[O-])[C@@H]3O)[C@@H](O)[C@H]2O)C=CC1

The same reaction in each source database:
- BiGG: Nicotinamide adenine dinucleotide phosphate + 14-methyl-hexa-decanoyl-ACP = H+ + Nicotinamide adenine dinucleotide phosphate - reduced + 14-methyl-trans-hexa-dec-2-enoyl-ACP

Names: 14-methyl-trans-hexa-dec-2-enoyl-ACP NAD oxidoreductase A-specific

Source identifiers: BiGG 14MTHEAO
MetaNetX MNXR153805
